ALS2CR8: innate immunity interactions
Curated in InnateDB. Organism: Homo sapiens.

- APP physically associates with ALS2CR8 (physical association). protein array, PMID 21832049